LOXL2 (Homo sapiens): relations recorded in HumanCyc
The pairs below are inferred automatically from reactions and complexes. Any citations are for those, not for the pair itself.

LOXL2 catalyses a step that follows the step catalysed by ABHD14B [PMID 31478652]; PARK7 [PMID 25416785].
LOXL2 catalyses a step that precedes the step catalysed by CAT [PMID 10666617, 12872997]; CPS1 [PMID 6249820, 7248316]; EPX; GLUL [PMID 8551033, 9359847]; GMPR; GMPR2; GNPDA1; GNPDA2; GPX1 [PMID 5549561, 8204670]; GPX2 [PMID 8428933]; GPX3 [PMID 41816, 3619451, 3668526, 3693360, 5246001, 9639555 and 2 more]; GPX5 [PMID 41816, 3619451, 3693360, 5246001, 9639555, 18936159 and 1 more]; GPX6 [PMID 41816, 3619451, 3693360, 5246001, 9639555, 18936159 and 1 more]; GPX7 [PMID 22157330]; GPX8; LPO [PMID 41816, 265188, 348097, 352945, 396883, 3349029 and 19 more]; PRDX1; PRDX2; PXDN [PMID 41816, 5246001, 15951440, 19729652, 22842973, 22976969 and 2 more]; PXDNL; TPO [PMID 41816, 67547, 1722671, 5246001].
LOXL2 controls production of ammonium; hydrogen peroxide [PMID 41816, 5246001].